Relations of Saccharomyces cerevisiae gamma-glutamyl-beta-cyanoalanine in KEGG, through Pathway Commons
Pathway Commons derived these pairs by rule from the database's reactions. Any PMIDs belong to those reactions, and may not test the pair.

gamma-glutamyl-beta-cyanoalanine is produced from 3-cyano-L-alanine; L-glutamic acid.